EC 2.5.1.1: dimethylallyltranstransferase

Other names: dimethylallyltransferase; geranyl-diphosphate synthase; prenyltransferase
Class: Transferases (EC 2.-.-.-) > Transferring alkyl or aryl groups, other than methyl groups (EC 2.5.-.-) > Transferring alkyl or aryl groups, other than methyl groups (EC 2.5.1.-)
Reaction catalysed:
- isopentenyl diphosphate + dimethylallyl diphosphate = (2E)-geranyl diphosphate + diphosphate
Rhea reactions: isopentenyl diphosphate + dimethylallyl diphosphate = (2E)-geranyl diphosphate + diphosphate (RHEA:22408)
Comments:
- Will not accept larger prenyl diphosphates as efficient donors.
Cofactors recorded on its proteins: Mg(2+) (104), Mn(2+) (3)
Pathways recorded on its proteins:
- Isoprenoid biosynthesis; geranyl diphosphate biosynthesis; geranyl diphosphate from dimethylallyl diphosphate and isopentenyl diphosphate (69)
- Isoprenoid biosynthesis; farnesyl diphosphate biosynthesis; farnesyl diphosphate from geranyl diphosphate and isopentenyl diphosphate (67)
- Isoprenoid biosynthesis; geranylgeranyl diphosphate biosynthesis; geranylgeranyl diphosphate from farnesyl diphosphate and isopentenyl diphosphate (35)
- Secondary metabolite biosynthesis; terpenoid biosynthesis (15)
- Mycotoxin biosynthesis (8)
- Secondary metabolite biosynthesis (4)
- Sesquiterpene biosynthesis (3)
- Plant hormone biosynthesis; gibberellin biosynthesis (1)
- Pheromone biosynthesis (1)
- Antibiotic biosynthesis (1)

Swiss-Prot proteins (104 in 70 organisms):
- African swine fever virus (isolate Pig/Kenya/KEN-50/1950) (ASFV): Ken-086 (P0C9E2)
- African swine fever virus (isolate Tick/Malawi/Lil 20-1/1983) (ASFV): Mal-082 (Q8V9T7)
- African swine fever virus (isolate Tick/South Africa/Pretoriuskop Pr4/1996) (ASFV): Pret-086 (P0C9E0)
- African swine fever virus (isolate Warthog/Namibia/Wart80/1980) (ASFV): War-084 (P0C9E1)
- African swine fever virus (strain Badajoz 1971 Vero-adapted) (Ba71V) (ASFV): Ba71V-074 (Q65164)
- Apiospora sacchari (Arthrinium sacchari): dpasD (P9WEX3)
- Arabidopsis thaliana (Mouse-ear cress): FPS1 (Q09152), FPS2 (Q43315), GGPPS1 (P34802), GGPPS2 (O04046), GGPP3 (Q9LUD9), GGPP4 (Q9SLG2), GGPP6 (O22043), At2g18620 (Q9ZU77), At3g14510 (Q9LRR0), GGPPS9 (Q9LUE1), At3g20160 (Q9LJY2), At3g29430 (Q9LIA0), At3g32040 (Q9LHR4)
- Artemisia annua (Sweet wormwood): FPS1 (P49350)
- Artemisia spiciformis (Snowfield sagebrush) (Artemisia tridentata spiciformis): FDS-5 (Q7XYS8), FDS-1 (Q7XYS9), FDS-2 (Q7XYT0)
- Aspergillus flavus: atmG (Q672V6)
- Aspergillus fumigatus (strain ATCC MYA-4609 / CBS 101355 / FGSC A1100 / Af293) (Neosartorya fumigata): erg20 (Q4WEB8), spyE (Q4WBI4)
- Aspergillus nidulans (strain FGSC A4 / ATCC 38163 / CBS 112.46 / NRRL 194 / M139) (Emericella nidulans): AN1592 (A0A1U8QLG8)
- Aspergillus versicolor: cle6 (A0A3S5XFG0)
- Bos taurus (Bovine): FDPS (Q8WMY2), GGPS1 (P56966)
- Candida albicans (strain SC5314 / ATCC MYA-2876) (Yeast): ERG20 (A0A1D8PH78)
- Cannabis sativa (Hemp) (Marijuana): FPPS1 (A0A7J6HWR9), FPPS2 (A0A1V0QSH7)
- Capsicum annuum (Capsicum pepper): GGPS1 (P80042)
- Catharanthus roseus (Madagascar periwinkle) (Vinca rosea): GGPS1 (Q42698)
- Claviceps paspali (Rye ergot fungus): idtG (J7FIX8)
- Clitopilus passeckerianus (Pleurotus passeckerianus): GGPS (A0A2L0VXR5)
- Clitopilus pseudopiperitus (Rhodocybe pseudopiperita): ple4 (A0A6S6QJ62)
- Colletotrichum higginsianum (strain IMI 349063) (Crucifer anthracnose fungus): dpchD (H1VQB1)
- Diaporthe amygdali (Fusicoccum amygdali): amyG (W6JPP9), GGS-D (B2DBE9)
- Dictyostelium discoideum (Social amoeba): fps (Q9NH03), ggps1 (Q54BK1), DDB_G0268742 (Q55EU7), DDB_G0278823 (Q54XP1)
- Epichloe festucae (strain Fl1): ltmG (Q56RZ3)
- Epichloe festucae var. lolii (Neotyphodium lolii) (Acremonium lolii): ltmG (Q56RZ7)
- Eremothecium gossypii (strain ATCC 10895 / CBS 109.51 / FGSC 9923 / NRRL Y-1056) (Yeast) (Ashbya gossypii): BTS1 (Q758K0)
- Fischerella ambigua (strain UTEX 1903): ambP2 (V5TF61)
- Fusarium fujikuroi (Bakanae and foot rot disease fungus) (Gibberella fujikuroi): FPPS (Q92235), GGS (Q92236)
- Gallus gallus (Chicken): FDPS (P08836)
- Ganoderma lucidum (Ling zhi medicinal fungus) (Bracket fungus): FPS (B4YA15)
- Geoglobus acetivorans: GACE_1337 (A0A0A7GEY4)
- Gibberella fujikuroi (strain CBS 195.34 / IMI 58289 / NRRL A-6831) (Bakanae and foot rot disease fungus) (Fusarium fujikuroi): GGS2 (S0E627)
- Gibberella zeae (strain ATCC MYA-4620 / CBS 123657 / FGSC 9075 / NRRL 31084 / PH-1) (Wheat head blight fungus) (Fusarium graminearum): dpfgD (I1RL14), ERG20 (V6RG22)
- Helianthus annuus (Common sunflower): FPS1 (O64905)
- Hericium erinaceus (Lion's mane mushroom) (Hydnum erinaceus): eriE (A0A1V0QSA8)
- Hevea brasiliensis (Para rubber tree) (Siphonia brasiliensis): GGPS (Q94ID7)
- Homo sapiens (Human): FDPS (P14324), GGPS1 (O95749)
- Hypoxylon pulicicidum: ggs1 (A0A2I6PJ05)
- Ips pini (Pine engraver beetle): GPPS (Q58GE8)
- Kluyveromyces lactis (strain ATCC 8585 / CBS 2359 / DSM 70799 / NBRC 1267 / NRRL Y-1140 / WM37) (Yeast) (Candida sphaerica): FPS1 (P49349)
- Lupinus albus (White lupine) (Lupinus termis): FPS1 (P49351), FPS2 (P49352)
- Macrophomina phaseolina (strain MS6) (Charcoal rot fungus): dpmpD (P9WEW8)
- Melampsora larici-populina (strain 98AG31 / pathotype 3-4-7) (Poplar leaf rust fungus): GGDPS (A0A858E7G0)
- Melampsora lini (Rust fungus) (Xyloma lini): GGDPS (A0A858E6N7)
- Metarhizium anisopliae (Entomophthora anisopliae): dpmaD (P9WEX9)
- Metarhizium robertsii (strain ARSEF 23 / ATCC MYA-3075) (Metarhizium anisopliae (strain ARSEF 23)): subD (E9F5E9)
- Mucor circinelloides f. lusitanicus (Mucor racemosus var. lusitanicus): carG (Q9P885)
- Mus musculus (Mouse): Fdps (Q920E5), Ggps1 (Q9WTN0)
- Mycobacterium tuberculosis (strain ATCC 25618 / H37Rv): idsA2 (O53507), grcC2 (O05572)
- Neocamarosporium betae (Beet black rot fungus) (Pleospora betae): GGS (Q6F5E6)
- Neurospora crassa (strain ATCC 24698 / 74-OR23-1A / CBS 708.71 / DSM 1257 / FGSC 987): fpp (Q92250), al-3 (P24322)
- Panax ginseng (Korean ginseng): FPS (Q4JHN6)
- Parthenium argentatum (Guayule rubber plant): FPS1 (O24241), FPS2 (O24242)
- Penicillium aethiopicum: vrtD (D7PHZ5)
- Penicillium canescens: olcC (P9WEQ2)
- Penicillium crustosum (Blue mold fungus): penG (A0A0E3D8P4)
- Penicillium janthinellum (Penicillium vitale): janG (A0A0E3D8M9)
- Penicillium ochrochloron: ptmG (A0A140JWS2)
- Penicillium paxilli: paxG (Q9C446)
- Penicillium shearii (Eupenicillium shearii): esdpD (A0A8D5M3Y5)
- Picosynechococcus sp. (strain ATCC 27264 / PCC 7002 / PR-6) (Agmenellum quadruplicatum): crtE (B1XJV9)
- Rattus norvegicus (Rat): Fdps (P05369), Ggps1 (Q6F596)
- Saccharomyces cerevisiae (strain ATCC 204508 / S288c) (Baker's yeast): ERG20 (P08524), BTS1 (Q12051)
- Schizosaccharomyces pombe (strain 972 / ATCC 24843) (Fission yeast): fps1 (O14230), spo9 (O59703)
- Sinapis alba (White mustard) (Brassica hirta): GGPS1 (Q43133)
- Sordaria araneosa (Pleurage araneosa): sdnC (A0A1B4XBK0)
- Virgaria nigra (Botrytis nigra): P9WEF2
- Zea mays (Maize): FPS (P49353)
- Zymoseptoria tritici (strain CBS 115943 / IPO323) (Speckled leaf blotch fungus) (Septoria tritici): GGS2 (F9WWF1), GGS3 (F9XLC1), GGS1 (F9WZD2)
